Pathway figure: Negative regulation of the Wnt–Beta-catenin pathway by the transcriptional repressor HBP1
Paper: Negative regulation of the Wnt–β-catenin pathway by the transcriptional repressor HBP1. Ellen M. Sampson, et al. EMBO J. 2001 Aug 15;20(16):4500-4511. PMC125566, F7
Automatic matches of the figure's words to Homo sapiens gene names (unchecked): WG, APC, CTNNB1, HBP1

Caption: Fig. 7. The proposed role of HBP1 in the Wnt signaling pathway. As described in the background, the Wnt signaling pathway is conserved in evolution and has an intricate role in cancer. When Wnt proteins bind to Frizzled receptors, a signaling cascade is triggered where the β-catenin protein becomes stabilized and can enter the nucleus to activate transcription of target genes through binding target HMG-box proteins. Lef/TCF proteins directly bind the DNA, and when bound to β-catenin activate transcription of target genes such as cyclin D1 and c-myc (reviewed in ; ). In normal tissues, the tumor suppressor protein, APC, along with a complex containing axin and GSK-3β, triggers the degradation of β-catenin when Wnt signaling is turned off. All three components are important for preventing accumulation of β-catenin; loss-of-function mutations in APC and axin are associated with colorectal and hepatocellular cancers. In addition, stabilizing mutations in β-catenin have been identified in many human cancers. With the literature of the Wnt pathway as a backdrop, the work in this paper supports a model in which HBP1 is a suppressor of Wnt signaling and is a negative regulator of proliferation in normal tissues. HBP1 can block Wnt signaling from four points in the pathway: Wnt itself, GSK3β inhibition, β-catenin and LEF/TCF. The endogenous cyclin D1 and c-myc target genes are also inhibited by HBP1 expression in a cell with a constitutive Wnt signaling pathway. Our data indicate that the probable mechanism is the inhibition of DNA binding by LEF and TCF through a physical interaction with HBP1. The same regions of HBP1 that are necessary for suppression of Wnt signaling are also required for growth inhibition in cells with a constitutive Wnt pathway. Thus, HBP1 may have a role in tumor suppression by inhibiting the Wnt signaling pathway.
